TLK1 (tousled like kinase 1)
Homo sapiens, Phospho.ELM

Substrates and sites (1):
- RAD9A (RAD9 checkpoint clamp component A): S328 GSRVLPSISLSPGPQPPKSPG; PMID 18940270
